SMARCC1 (SWI/SNF related BAF chromatin remodeling complex subunit C1)
Homo sapiens, OmniPath curated transcription factor targets

Targets, with the resources that list them (82):
- LY86 (lymphocyte antigen 86): ENCODE-distal
- TLR1 (toll like receptor 1): ENCODE-distal
- AHNAK (AHNAK nucleoprotein): ENCODE-proximal
- SKAP1 (src kinase associated phosphoprotein 1): ENCODE-distal
- NIBAN2 (niban apoptosis regulator 2): ENCODE-proximal
- RIPOR3 (RIPOR family member 3): ENCODE-distal
- LRPPRC (leucine rich pentatricopeptide repeat containing): ENCODE-distal
- FADS3 (fatty acid desaturase 3): ENCODE-distal
- USP20 (ubiquitin specific peptidase 20): ENCODE-distal
- JUNB (JunB proto-oncogene, AP-1 transcription factor subunit): ENCODE-proximal
- CD53 (CD53 molecule): ENCODE-distal
- PRMT1 (protein arginine methyltransferase 1): ENCODE-distal
- SLC39A5 (solute carrier family 39 member 5): ENCODE-distal
- ZC4H2 (zinc finger C4H2-type containing): ENCODE-distal
- ADAMTS16 (ADAM metallopeptidase with thrombospondin type 1 motif 16): ENCODE-distal
- MGAT1 (alpha-1,3-mannosyl-glycoprotein 2-beta-N-acetylglucosaminyltransferase): ENCODE-distal
- GPR162 (G protein-coupled receptor 162): ENCODE-distal
- CORO1A (coronin 1A): ENCODE-distal
- GAPDH (glyceraldehyde-3-phosphate dehydrogenase): ENCODE-distal
- EBI3 (Epstein-Barr virus induced 3): ENCODE-distal
- FYB1 (FYN binding protein 1): ENCODE-distal
- HOXC10 (homeobox C10): ENCODE-proximal
- GPR132 (G protein-coupled receptor 132): ENCODE-distal
- PTPN7 (protein tyrosine phosphatase non-receptor type 7): ENCODE-distal
- TMEM255B (transmembrane protein 255B): ENCODE-distal
- ITGB1BP1 (integrin subunit beta 1 binding protein 1): ENCODE-distal
- UBAC1 (UBA domain containing 1): ENCODE-distal
- CD4 (CD4 molecule): ENCODE-distal
- LMNA (lamin A/C): ENCODE-proximal
- CLEC17A (C-type lectin domain containing 17A): ENCODE-distal
- KLF1 (KLF transcription factor 1): CollecTRI, ENCODE-distal, GEREDB; PMID 11018012, 9778250
- SLC4A8 (solute carrier family 4 member 8): ENCODE-distal
- CTXN1 (cortexin 1): ENCODE-distal
- NOTCH3 (notch receptor 3): ENCODE-distal
- BATF (basic leucine zipper ATF-like transcription factor): ENCODE-distal
- ZNF280D (zinc finger protein 280D): ENCODE-distal
- RPL32 (ribosomal protein L32): ENCODE-distal
- NUCB2 (nucleobindin 2): ENCODE-distal
- PCDHB5 (protocadherin beta 5): ENCODE-distal
- SUB1 (SUB1 regulator of transcription): ENCODE-distal
- CTSH (cathepsin H): ENCODE-distal
- GTF2I (general transcription factor IIi): ENCODE-distal
- ITPR1 (inositol 1,4,5-trisphosphate receptor type 1): ENCODE-distal
- C1R (complement C1r): ENCODE-distal
- SORT1 (sortilin 1): ENCODE-distal
- TLR10 (toll like receptor 10): ENCODE-distal
- LAPTM5 (lysosomal protein transmembrane 5): ENCODE-distal
- SPI1 (Spi-1 proto-oncogene): ENCODE-distal
- IRF8 (interferon regulatory factor 8): ENCODE-distal
- ZKSCAN2 (zinc finger with KRAB and SCAN domains 2): ENCODE-distal
- RPL12 (ribosomal protein L12): ENCODE-distal
- PSME4 (proteasome activator subunit 4): ENCODE-distal
- KDM5B (lysine demethylase 5B): ENCODE-distal
- TMEM156 (transmembrane protein 156): ENCODE-distal
- MYO16 (myosin XVI): ENCODE-distal
- MPHOSPH6 (M-phase phosphoprotein 6): ENCODE-distal
- SCN8A (sodium voltage-gated channel alpha subunit 8): ENCODE-distal
- ITGA5 (integrin subunit alpha 5): ENCODE-proximal
- HNRNPR (heterogeneous nuclear ribonucleoprotein R): ENCODE-distal
- RAB3IL1 (RAB3A interacting protein like 1): ENCODE-distal
- NUSAP1 (nucleolar and spindle associated protein 1): ENCODE-distal
- ANKRD30BL (ankyrin repeat domain 30B like): ENCODE-proximal
- TKFC (triokinase and FMN cyclase): ENCODE-distal
- ARHGAP45 (Rho GTPase activating protein 45): ENCODE-distal
- ETFB (electron transfer flavoprotein subunit beta): ENCODE-distal
- ID1 (inhibitor of DNA binding 1): ENCODE-proximal
- ERBB3 (erb-b2 receptor tyrosine kinase 3): ENCODE-distal
- FNBP1 (formin binding protein 1): ENCODE-distal
- TLR6 (toll like receptor 6): ENCODE-distal
- PRKACA (protein kinase cAMP-activated catalytic subunit alpha): ENCODE-distal
- ITGAL (integrin subunit alpha L): ENCODE-distal
- CTCFL (CCCTC-binding factor like): ENCODE-distal
- STAR (steroidogenic acute regulatory protein): ENCODE-distal
- UBASH3A (ubiquitin associated and SH3 domain containing A): ENCODE-distal
- HSH2D (hematopoietic SH2 domain containing): ENCODE-distal
- TNNI3 (troponin I3, cardiac type): ENCODE-distal
- HVCN1 (hydrogen voltage gated channel 1): ENCODE-distal
- TUBGCP2 (tubulin gamma complex component 2): ENCODE-distal
- SMIM14 (small integral membrane protein 14): ENCODE-distal
- ACAP1 (ArfGAP with coiled-coil, ankyrin repeat and PH domains 1): ENCODE-distal
- RPL37 (ribosomal protein L37): ENCODE-proximal
- PALS2 (protein associated with LIN7 2, MAGUK p55 family member): ENCODE-distal
